MNXR106320: Utilized transport

Reaction: (R)-carnitine (MNXM1105737) [side 1] + (6Z,9Z,12Z,15Z)-octadecatetraenoate (MNXM5608) [side 2] = (R)-carnitine (MNXM1105737) [side 2] + (6Z,9Z,12Z,15Z)-octadecatetraenoate (MNXM5608) [side 1]
Mass and charge balanced. Transport between compartments.

The same reaction in each source database:
- BiGG r2510 (Utilized transport): L-Carnitine [cytosol] + Stearidonic acid C18:4, n-3 [endoplasmic reticulum] = Stearidonic acid C18:4, n-3 [cytosol] + L-Carnitine [endoplasmic reticulum]
